Reactions and enzymes of one metabolic pathway
1. dTTP + alpha-D-glucose 1-phosphate = diphosphate + dTDP-alpha-D-glucose
   enzyme: glucose-1-phosphate thymidylyltransferase (EC 2.7.7.24) [Escherichia coli K-12 rfbA, rffH; Bacillus subtilis subsp. subtilis str. 168 rmlA]; UTP-monosaccharide-1-phosphate uridylyltransferase (EC 2.7.7.64) [Arabidopsis thaliana USP]; UTP-glucose-1-phosphate uridylyltransferase (EC 2.7.7.9) [Homo sapiens UGP2; Mus musculus Ugp2; Saccharomyces cerevisiae S288C UGP1, YHL012W; Escherichia coli K-12 galF, galU; Arabidopsis thaliana GLCNAC1PUT2, UGP1, UGP2, UGP3; Bacillus subtilis subsp. subtilis str. 168 gtaB, yngB, ytdA]
   note: natural substrates
   ids: KEGG R02328; MetaCyc DTDPGLUCOSEPP-RXN; SABIO-RK 2281,8935; BRENDA BR47871,BS426212
2. 2-deoxy-scyllo-inosamine + S-adenosyl-L-methionine = 3-amino-2,3-dideoxy-scyllo-inosose + 5'-deoxyadenosine + L-methionine
   enzyme: 2-deoxy-scyllo-inosamine dehydrogenase (AdoMet-dependent) (EC 1.1.99.38)
   note: radical SAM 2-deoxy-scyllo-inosamine dehydrogenase; natural substrates
   ids: KEGG R08893; MetaCyc RXN-13221; BRENDA BR50146
3. UDP-N-acetyl-alpha-D-glucosamine + 2-deoxystreptamine = UDP + 2'-N-acetylparomamine
   enzyme: 2-deoxystreptamine N-acetyl-D-glucosaminyltransferase (EC 2.4.1.283)
   note: natural substrates
   ids: KEGG R08894; MetaCyc RXN-13122; BRENDA BR50179
4. UDP-N-acetyl-alpha-D-glucosamine + ribostamycin = UDP + 2'''-acetyl-6'''-hydroxyneomycin C
   enzyme: UDP-GlcNAc:ribostamycin N-acetylglucosaminyltransferase (EC 2.4.1.285)
   note: natural substrates
   ids: KEGG R08900; MetaCyc RXN-13176; BRENDA BR50181
5. UDP-alpha-D-glucose + 2-deoxystreptamine = UDP + 2'-deamino-2'-hydroxyparomamine
   enzyme: 2-deoxystreptamine glucosyltransferase (EC 2.4.1.284)
   note: natural substrates
   ids: MetaCyc RXN-13121; BRENDA BR50180
6. neamine + 2-oxoglutarate = 6'-dehydroparomamine + L-glutamate
   enzyme: neamine transaminase (EC 2.6.1.93)
   note: natural substrates
   ids: KEGG R08897; MetaCyc RXN-13146; BRENDA BR50192
7. neamine + 5-phospho-alpha-D-ribose 1-diphosphate = 5''-phosphoribostamycin + diphosphate
   enzyme: neamine phosphoribosyltransferase (EC 2.4.2.49)
   note: natural substrates
   ids: KEGG R08898; MetaCyc RXN-13203; BRENDA BR50426
8. UDP-alpha-D-kanosamine + neamine = UDP + kanamycin B
   enzyme: 2'-deamino-2'-hydroxyneamine 1-alpha-D-kanosaminyltransferase (EC 2.4.1.301)
   note: natural substrates
   ids: MetaCyc RXN-13147; BRENDA BR50648
9. neomycin C + 2-oxoglutarate = 6'''-deamino-6'''-oxoneomycin C + L-glutamate
   enzyme: neomycin C transaminase (EC 2.6.1.95)
   note: natural substrates
   ids: KEGG R08903; MetaCyc RXN-13175; BRENDA BR50194
10. kanamycin B + 2-oxoglutarate + O2 = 2'-dehydrokanamycin A + succinate + NH3 + CO2
   enzyme: kanamycin B dioxygenase (EC 1.14.11.37)
   note: natural substrates
   ids: MetaCyc RXN-14401; BRENDA BR50514
11. 2'''-acetyl-6'''-deamino-6'''-hydroxyneomycin C + H2O = 6'''-deamino-6'''-hydroxyneomycin C + acetate
   enzyme: 2'''-acetyl-6'''-hydroxyneomycin C deacetylase (EC 3.5.1.113)
   note: natural substrates
   ids: KEGG R08901; MetaCyc RXN-13177; BRENDA BR50323
12. L-glutamine + 2-deoxy-scyllo-inosose = 2-oxoglutaramate + 2-deoxy-scyllo-inosamine
   enzyme: L-glutamine:2-deoxy-scyllo-inosose aminotransferase (EC 2.6.1.100); glutamine-scyllo-inositol transaminase (EC 2.6.1.50)
   note: natural substrates
   ids: KEGG R08890; MetaCyc RXN-13117; BRENDA BR50432
13. L-glutamine + 3-amino-2,3-dideoxy-scyllo-inosose = 2-oxoglutaramate + 2-deoxystreptamine
   enzyme: L-glutamine:3-amino-2,3-dideoxy-scyllo-inosose aminotransferase (EC 2.6.1.101); glutamine-scyllo-inositol transaminase (EC 2.6.1.50)
   note: natural substrates
   ids: KEGG R08891; MetaCyc RXN-13119; BRENDA BR50433,BS356687
14. UDP-alpha-D-kanosamine + 2'-deamino-2'-hydroxyneamine = UDP + kanamycin A
   enzyme: 2'-deamino-2'-hydroxyneamine 1-alpha-D-kanosaminyltransferase (EC 2.4.1.301)
   note: natural substrates
   ids: MetaCyc RXN-13125; BRENDA BR50647
15. UDP-alpha-D-kanosamine + paromamine = UDP + kanamycin C
   enzyme: 2'-deamino-2'-hydroxyneamine 1-alpha-D-kanosaminyltransferase (EC 2.4.1.301)
   note: natural substrates
   ids: MetaCyc RXN-13145; BRENDA BR50649
16. UDP-alpha-D-kanosamine + 2'-deamino-2'-hydroxyparomamine = UDP + kanamycin X
   enzyme: 2'-deamino-2'-hydroxyneamine 1-alpha-D-kanosaminyltransferase (EC 2.4.1.301)
   note: natural substrates
   ids: MetaCyc RXN-13124; BRENDA BR50650
17. 4-(gamma-L-glutamylamino)-(S)-2-hydroxybutanoyl-[BtrI acyl-carrier protein] + ribostamycin = gamma-L-glutamyl-butirosin B + BtrI acyl-carrier protein
   enzyme: ribostamycin:4-(gamma-L-glutamylamino)-(S)-2-hydroxybutanoyl-[BtrI acyl-carrier protein] 4-(gamma-L-glutamylamino)-(S)-2-hydroxybutanoate transferase (EC 2.3.2.19)
   note: natural substrates, generic, protein
   ids: BRENDA BR50177
18. 2'-N-acetylparomamine + H2O = paromamine + acetate
   enzyme: 2'-N-acetylparomamine deacetylase (EC 3.5.1.112)
   note: natural substrates
   ids: KEGG R08895; MetaCyc RXN-13123; BRENDA BR50322
19. 5''-phosphoribostamycin + H2O = ribostamycin + phosphate
   enzyme: 5''-phosphoribostamycin phosphatase (EC 3.1.3.88)
   note: natural substrates
   ids: KEGG R08899; MetaCyc RXN-13204; BRENDA BR50198
20. 6'''-deamino-6'''-hydroxyneomycin C + O2 = 6'''-deamino-6'''-oxoneomycin C + H2O2
   enzyme: 6'''-hydroxyneomycin C oxidase (EC 1.1.3.44)
   note: natural substrates
   ids: KEGG R08902; MetaCyc RXN-13174; BRENDA BR50144
21. 2-deoxy-scyllo-inosamine + NADP+ = 3-amino-2,3-dideoxy-scyllo-inosose + NADPH + H+
   enzyme: 2-deoxy-scyllo-inosamine dehydrogenase (EC 1.1.1.329)
   note: natural substrates
   ids: MetaCyc RXN-13118; BRENDA BR50138
22. kanamycin A + NADP+ = 2'-dehydrokanamycin A + NADPH + H+
   enzyme: 2'-dehydrokanamycin reductase (EC 1.1.1.355)
   note: natural substrates
   ids: MetaCyc RXN-14402; BRENDA BR50592
23. gamma-L-glutamyl-butirosin B = butirosin B + 5-oxo-L-proline
   enzyme: gamma-L-glutamyl-butirosin B gamma-glutamyl cyclotransferase (EC 4.3.2.6)
   note: natural substrates
   ids: KEGG R08910; MetaCyc RXN-13218; BRENDA BR50209
24. paromamine + O2 = 6'-dehydroparomamine + H2O2
   enzyme: paromamine 6'-oxidase (EC 1.1.3.43)
   note: natural substrates
   ids: KEGG R08896; MetaCyc RXN-13165; BRENDA BR50143
Gene names in square brackets are Swiss-Prot proteins with that EC number.

Pathway: kanamycin biosynthesis (BRENDA pathway; reactions matched in BKMS-react)